MNXR116249: rhamnulokinase

Reaction: L-rhamnulose 1-phosphate + H(+) + ADP = L-rhamnulofuranose + ATP
Mass and charge balanced.
Compounds:
- L-rhamnulose 1-phosphate (MNXM1104186; chebi:58313), C6H11O8P, charge -2, SMILES C[C@H](O)[C@H](O)[C@@H](O)C(=O)COP(=O)([O-])[O-]
- H(+) (MNXM1; mnx:PROTON), H, charge 1, SMILES [H+]
- ADP (MNXM40333; chebi:456216), C10H12N5O10P2, charge -3, SMILES NC1=NC=NC2=C1N=CN2[C@@H]1O[C@H](COP(=O)([O-])OP(=O)([O-])[O-])[C@@H](O)[C@H]1O
- L-rhamnulofuranose (MNXM38657; metacycM:CPD-16567), C6H12O5, charge 0, SMILES C[C@@H]1OC(O)(CO)[C@H](O)[C@H]1O
- ATP (MNXM3; chebi:30616), C10H12N5O13P3, charge -4, SMILES NC1=NC=NC2=C1N=CN2[C@@H]1O[C@H](COP(=O)([O-])OP(=O)([O-])OP(=O)([O-])[O-])[C@@H](O)[C@H]1O
EC numbers: 2.7.1.5 (rhamnulokinase)

The same reaction in each source database:
- MetaCyc RHAMNULOKIN-RXN: L-rhamnulofuranose + ATP => H+ + L-rhamnulose 1-phosphate + ADP
- ModelSEED rxn43037: ATP + CPD-16567 = ADP + H+ + L-Rhamnulose 1-phosphate
